# myelin transcription factor 1
KEGG ortholog K23192
Symbol: MYT1

Functional classification:
* KEGG Orthology (KO) > Brite Hierarchies > Protein families: genetic information processing > Transcription factors
* KEGG Orthology (KO) > Brite Hierarchies > Protein families: genetic information processing > Chromosome and associated proteins
* Transcription factors > Eukaryotic type > Zinc finger > Cys2HisCys zinc factors
* Chromosome and associated proteins > Eukaryotic type > Histone modification proteins > HDAC complexes > Other HDAC associated proteins

Genes in model organisms:
* Homo sapiens (human): MYT1
* Mus musculus (house mouse): Myt1
* Rattus norvegicus (rat): Myt1
* Danio rerio (zebrafish): myt1b, myt1a

References:
* Kim JG and Hudson LD. Novel member of the zinc finger superfamily: A C2-HC finger that recognizes a glia-specific gene. Mol Cell Biol 12:5632-9 (1992) PMID:1280325
